RARA: innate immunity interactions
Curated in InnateDB. Organism: Homo sapiens.

MAPK10 physically interacts with RARA (physical interaction). gst pull down, PMID 10383391
RARA interacts with CDKN2D (physical association; CDKN2D dna). chromatin immunoprecipitation assay, monocyte, histiocytic lymphoma cell, PMID 25275592
RARA interacts with Crebbp (physical association). two hybrid, PMID 8616895
RARA interacts with EP300 (physical association). affinity chromatography technology, PMID 11980644; two hybrid, PMID 8616895; affinity chromatography technology, PMID 17475621
RARA interacts with HOXA1 (physical association; HOXA1 dna). chromatin immunoprecipitation assay, epithelial cell, breast adenocarcinoma cell line, PMID 24619877
RARA interacts with RARB (physical association; RARB dna). unspecified method, PMID 9685410; chromatin immunoprecipitation assay, epithelial cell, breast adenocarcinoma cell line, PMID 24619877
RARA physically interacts with CXCR5 (physical interaction; CXCR5 dna). electrophoretic mobility shift assay, PMID 14993281
RARA physically interacts with MAPK8 (physical interaction). gst pull down, PMID 10383391
RARA physically interacts with MAPK9 (physical interaction). gst pull down, PMID 10383391
SRC physically interacts with RARA (physical interaction). pull down, PMID 20338915; pull down, PMID 17363140; two hybrid, PMID 12612084; pull down, PMID 10454579; two hybrid, PMID 17641689; pull down, PMID 15249124